Ortholog: toxin coregulated pilus biosynthesis protein B
KEGG ortholog K10931
Symbol: tcpB

Pathways:
  Vibrio cholerae infection (map05110)
  Biofilm formation - Vibrio cholerae (map05111)

Modules:
  Vibrio cholerae pathogenicity signature, toxin coregulated pilus (M00852)

Functional classification:
  KEGG Orthology (KO) > Brite Hierarchies > Protein families: signaling and cellular processes > Secretion system
  Secretion system > Type II secretion system > Toxin co-regulated pilus biosynthesis protein

References:
  Ogierman MA and Manning PA. TCP pilus biosynthesis in Vibrio cholerae O1: gene sequence of tcpC encoding an outer membrane lipoprotein. FEMS Microbiol Lett 76:179-84 (1992) PMID:1358749
